Pathway: dUMP biosynthesis
Organism: Sulfolobus islandicus rod-shaped virus 1 (SIRV-1) (Sulfolobus virus SIRV-1)

Class: Pyrimidine metabolism

Sub-pathway: dUMP from dCTP (dUTP route)
Step 1 of 2: Probable deoxyuridine 5'-triphosphate nucleotidohydrolase, gene 158a, UniProt O71028, EC 3.6.1.23
  dUTP + H2O = dUMP + diphosphate + H(+) [RHEA:10248] PMID:9497317
  Cofactors: Mg(2+)
